Organism: Homo sapiens
Type: enzyme
EC: 2.7.11.22
General function: Involved in protein kinase activity
Specific function: May play a role in signal transduction cascades in terminally differentiated cells
Domains: Pkinase (PF00069)

Associated metabolites
Adenosine triphosphate; ADP

Gene Ontology
Function: protein serine/threonine kinase activity; protein kinase activity; catalytic activity; binding; transferase activity; transferase activity, transferring phosphorus-containing groups; kinase activity; nucleoside binding; purine nucleoside binding; adenyl nucleotide binding; adenyl ribonucleotide binding; atp binding
Process: protein amino acid phosphorylation; phosphorylation; cellular metabolic process; metabolic process; phosphorus metabolic process; phosphate metabolic process

References
PMID 15489334, PMID 16710414, PMID 18669648, PMID 18691976, PMID 19369195, PMID 17924679, PMID 17344846, PMID 1639063, PMID 17192257, PMID 15019984

Protein: Cell division protein kinase 18 (gene CDK18, UniProt Q07002, HMDBP01488, locus 1q31-q32); also called PCTAIRE-motif protein kinase 3, Serine/threonine-protein kinase PCTAIRE-3